CPX-1052
Organism: Saccharomyces cerevisiae S288C
Type: Gene Ontology causal activity model
Gene products: CPX-1052

Activities:
1. activity of CPX-1052 [high throughput direct assay: PMID 14562095]
   occurs in: cytoplasm [PMID 14562095]